Pathway figure: Schematic presentation of VEGFR-1 activation in CC tissue and its association with metastasis
Paper: Cell type- and tumor zone-specific expression of pVEGFR-1 and its ligands influence colon cancer metastasis. Caren Jayasinghe, et al. BMC Cancer. 2015;15:104. PMC4384349, Figure 5
Text mining of the figure suggests these Homo sapiens genes: PIGF, VEGFB, VEGFA

Caption: Schematic presentation of VEGFR-1 activation in CC tissue and its association with metastasis. VEGF produced in the tumor center and PlGF produced intratumorally and in tumor budding regions by tumor cells have an autocrine affinity for their receptor VEGFR-1. Subsequent PlGF-mediated receptor activation by autophosphorylation at Tyr1048 and Tyr1213 is a potential signaling pathway, which in turn seems to inhibit distant metastasis and, in regions of tumor budding, additionally lymph node metastasis. This autocrine link could be supported by possible formation of PlGF-VEGF heterodimers and PlGF-PlGF homodimers, which are known to have anti-metastatic properties. In contrast, in order to enhance their potential for distant metastasis, tumor cells in the tumor center produce paracrine-acting VEGF-B. Inflammatory cell associated VEGFR-1 expression in the invasive front (zone 2) without accompanying autophosphorylation could inhibit distant metastasis possibly by acting as a decoy and scavenger receptor. In small vessels located intratumorally (zone 1) paracrine-mediated receptor autophosphorylation at Tyr1048 and Tyr1213 and paracrine-acting VEGF-B production appear to be associated with a non-metastatic phenotype. In small vessels located along the invasive front (zone 2) paracrine-mediated receptor autophosphorylation at Tyr1213 may cause inhibition of metastasis. Autocrine-acting PlGF production by small vessels located extratumorally (zone 3) appears to be associated with a non-metastatic phenotype. In contrast, VEGF-B-expressing extratumoral small vessels correlate with distant metastasis.
